Cell cycle map: E2F6 module
Atlas of Cancer Signalling Network. Organism: Homo sapiens.

E2F6 module E2F6 binds to both DP1 and DP2 in the cytoplasm and the complexes are then translocated to the nucleus. As opposed to other E2F family members, E2F6 does not associate with pocket proteins but recruits some proteins from the polycomb group (PcG) to repress transcription. The first polycomb group with which E2F6 is involved includes BMI1, Mel-18, PHC1, RING1, and RYBP and acts as a repressor of transcription (PMID:15470680; 11171983). Similarly, E2F6, Max and HP1-gamma bind to form a complex that has a repressive transcription role in quiescent cells (PMID:12004135). However, E2F6 seems to intervene in other transitions of the cell cycle than only that of G0/G1. Another complex involving EPC1 and EZH2 has been found in proliferating cells: E2F6/DP1 is repressing transcription when in complex with EPC1 alone or with both EPC1 and EZH2 (PMID:15536069). E2F6/DP1 binds consecutively to EPC1 and then to both EZH2 and EED.

Steps:
1. E2F6 [Cytosol] + DP1 [Cytosol] => E2F6/DP1 (E2F6:DP1) [Cytosol] (association)
2. E2F6/DP1 (E2F6:DP1) [Cytosol] => E2F6/DP1 (E2F6:DP1) [nucleus] (transport; PMID 15536069)
3. EPC1 [nucleus] + E2F6/DP1 (E2F6:DP1) [nucleus] => E2F6:DP1:EPC1 [nucleus] (association; PMID 15536069)
4. MAX:MGA [nucleus] + E2F6/DP1 (E2F6:DP1) [nucleus] => E2F6:DP1:MAX:MGA [nucleus] (association; PMID 15536069, 12004135, 15126619)
5. EZH2 [nucleus] + E2F6:DP1:EPC1 [nucleus] + EED [nucleus] => E2F6:DP1:EPC1:EZH2:EED [nucleus] (association; PMID 15536069, 15470680)
6. SIN3B [nucleus] + E2F6:DP1:EPC1:EZH2:EED [nucleus] => E2F6:EPC1:SIN3B:EZH2:DP1:EED [nucleus] (association; PMID 15536069)
7. BAT8 [nucleus] + E2F6:DP1:MAX:MGA [nucleus] + EHMT1 [nucleus] => E2F6:MAX:DP1:MGA:BAT8:EHMT1 [nucleus] (association; PMID 12004135, 15126619)
8. HP1gamma [nucleus] + E2F6:MAX:DP1:MGA:BAT8:EHMT1 [nucleus] => HP1gamma*/BAT8/EHMT1/ DP1*/MGA/E2F6/MAX (HP1gamma:BAT8:DP1:MGA:E2F6:MAX:EHMT1) [nucleus] (association; PMID 12004135, 15126619, 15536069)
9. E2F8 [nucleus] => 2xE2F8 [nucleus]
10. E2F6 [nucleus] => E2F6 [Cytosol] (transport)
11. E2F6 [Cytosol] + DP2 [Cytosol] => E2F6/DP2 (E2F6:DP2) [Cytosol] (association)
12. E2F6/DP2 (E2F6:DP2) [Cytosol] => E2F6/DP2 (E2F6:DP2) [nucleus] (transport)
13. RYBP/RING1/BMI1/ MEL-18/PHC1 (RYBP:RING1:MEL-18:PHC1:BMI1) [nucleus] + E2F6/DP2 (E2F6:DP2) [nucleus] => RYBP/RING1/MEL-18*/ PHC1/BMI1*/E2F6/DP2 (RYBP:RING1:MEL-18:PHC1:BMI1:E2F6:DP2) [nucleus] (association; PMID 11171983)
14. MGA [nucleus] + MAX [nucleus] => MAX:MGA [nucleus] (association; PMID 15126619)

Genes: MAX, MGA, RYBP, RING1, PCGF2, PHC1, BMI1, E2F6, TFDP2, TFDP1, EPC1, EHMT2, EHMT1, CBX3, EZH2, EED, SIN3B, E2F8